EC 2.5.1.99: all-trans-phytoene synthase (BRENDA)
Reaction: 2 geranylgeranyl diphosphate = all-trans-phytoene + 2 diphosphate
Class: Transferases > Transferring alkyl or aryl groups, other than methyl groups > Transferring alkyl or aryl groups, other than methyl groups (only sub-subclass identified to date)
Synonyms: 15-trans-phytoene synthase, geranylgeranyl-diphosphate geranylgeranyltransferase, phytoene synthase, phytoene synthetase, prephytoene-diphosphate synthase, Psase